Estrogens
Mesocricetus auratus, Comparative Toxicogenomics Database, MeSH D004967

Estrogens results in decreased expression of mRNA:
- AR (PMID 15862955)

Estrogens results in decreased activity of protein:
- CS (PMID 11857771)
